Reaction: 2-hydroxylamino-4,6-dinitrotoluene (MNXM2475) = 2-amino-4,6-dinitrotoluene (MNXM3456) + H2O (WATER)
Not balanced or not checked.

The same reaction in each source database:
- ModelSEED: 2 H+ + 2-Hydroxylamino-4,6-dinitrotoluene = H2O + 2-Amino-4,6-dinitrotoluene

Names: RXN-9744.c

Source identifiers: ModelSEED rxn25803
MetaNetX MNXR177565
